MNXR104209: Galactose-6-sulfate sulfatase, lysosomal

Reaction: Keratan sulfate I, degradation product 4 + H2O = Keratan sulfate I, degradation product 5 + sulfate
Not balanced or not checked.

The same reaction in each source database:
- BiGG S6TASE10ly (Galactose-6-sulfate sulfatase, lysosomal): H+ + Keratan sulfate I, degradation product 5 + Sulfate = H2O H2O + Keratan sulfate I, degradation product 4
